Benzo(a)pyrene (part 1 of 4)
Rattus norvegicus, Comparative Toxicogenomics Database, MeSH D001564

Benzo(a)pyrene results in decreased expression of mRNA:
- Abi3bp, Ablim2, Ace, Acp5, Acsm2, Actg2, Actn2, Acvr1c, Adamts2, Adcy5, Adgrg7, Adissp, Adora2a, Adra1b, Agmat, Akr1b10, Akr1b7, Akr1b15, Aldh4a1, Alx1, Ankrd9, Anpep, Arhgap17, Arpp19, Arpp21, Asb2, Asgr1, Asgr2, Asic1, Asic4, Aspa, Aspn, Atp2b1, Atp6ap1l, Barhl1, Bicdl1, Bmp2, Btbd17, Btbd2, Bub1b, C1qc, C1ql1, C1qtnf3, C1qtnf4, C2cd4d, Cables1, Casr, Ccdc110, Ccdc42, Ccdc88b, Ccl19, Ccl5, Ccn5, Cdh1, Cdkn1c, Cdkn3, Chct1, Cidea, Cited4, Cnksr1, Coch, Col18a1, Col1a1, Col1a2, Col3a1, mt-Co3, Cpne5, Cpz, Crabp2, Csdc2, Csde1, Csgalnact1, Cubn, Cxadr, Cxcl13, Cyp1b1, Cyp26a1, mt-Cytb, Cytip, Dapk3, Dclk1, Dclk3, Des, Dio3, Dlgap3, Dlx5, Dmkn, Drd1, Drd2, Ebf1, Ecel1, Edc4, Efcab11, Egr2, Entpd3, Epb41l5, Epn3, Espl1, Eya2, Ezh1, Fam180a, Fcrl2, Fer1l4, Fmo3, Foxp2, Fshr, Fst, Fzd2, Gabrd, Gad2, Galnt16, Gcnt2, Ghdc, Gjb2, Gjc2, Gnal, Gng7, Gpr146, Gpr153, Gpr4, Gpr88, Gpsm1, Gpt2, Grm4, Gsg1l, Gstm2, Gucy1a1, Gulo, Gys2, Habp2, Hes5, Hhatl, Hint1, Hrh3, Hs6st1, Hspa12b, Htr1d, Hyou1, Id4, Ier5l, Igf2, Igf2bp2, Igfbp2, Ighg1, Il18rap, Il2rg, Irx2, Itgb6, Itk, Kcnab3 (PMID 21839799)
- Kcnh4, Kcnk2, Kcnn4, Kcnt1, Kdf1, Klf5, Klhl7, Klk6, Krt1, Krt23, Krtdap, Lef1, Lemd2, Lepr, Lhfpl2, Lhx8, Lrg1, Lrrc10b, Lrrc4c, Lrrk2, Lst1, Lum, Map3k11, Map3k6, Mdc1, Meis2, Melk, Mesp2, Misp3, Mme, Mn1, Mrc1, Ms4a6a, Ms4a6b, Mtmr1, Mustn1, Mybpc1, Myo5c, Mysm1, Neu2, Nexn, Nfe2l3, Ngef, Ngfr, Nol3, Nr2f6, Nrtn, Nupr1, Ogn, Oprk1, Or10j3b, Or4b1c, Or4f56, Or5w11, Or7g23b, Or7g31, Or8g18c, Orai1, Otx2, Parp4, Pbx3, Pcare, Pclaf, Pcolce, Pcp4, Pcp4l1, Pcsk1n, Pde10a, Pde6h, Pdp1, Penk, Pf4, Phip, Pianp, Pik3cd, Pkdcc, Plekhf1, Pln, Pmepa1, Ppm1j, Ppp1r1b, Prg2, Prickle2, Prkcd, Prkch, Prr5, Psd, Ptgds, Ptges3, Ptgfrn, Pygl, Rab15, Ramp1, Ranbp3l, Rap1gap, Rasd2, Rasgrp2, Rbp4, Rbpms, Rell2, Ret, Rflnb, Rgs3, Rgs8, Rgs9, Rhbdl3, Robo4, Rsph6a, RT1-Bb, Rxrg, S100a6, Scn10a, Scn4b, Sdc1, Sema3f, Sfrp1, Sgk1, Sh3bgrl2, Sh3rf2, Shank3, Shisa8, Sik1, Sim2, Slc18a3, Slc22a3, Slc32a1, Slc43a3, Slc5a7, Slc6a13, Slc6a20a, Slc6a5, Slitrk6, Smarcd3, Sox17, Sox18, Srpk1, Ssbp4, Stard10, Svop, Synpo2, Synpr, Syt2, Tac1, Tac4, Tacr1, Taf1c, Tdh, Tex15, Tgfb1, Them6 (PMID 21839799)
- Tinagl1, Tln2, Tlnrd1, Tmem151a, Tmem163, Tmem252, Cdc50b, Tmem47, Tmprss9, Tnfaip2, Tnni3, Tnnt2, Top2a, Tpbg, Tpm2, Tpo, Trhr, Mlnr, Tspan18, Tyw5, Uba5, Unc13c, Upb1, Vill, Vipr2, Ythdf2, Zfp362, Zfp36l3, Zfp444, Zfp771, Zfp503 (PMID 21839799)
- Axin2, Esr1, Fos, Foxa2, Gja1, Gja5, Gjb1, Gjb3, Gjb4, Gjb5, Lgr5, Myb, Rxra, Vdr (PMID 34283317)
- Cyp11a1, Gstp1, Hsd17b3, Kit, Srd5a2, Tspo (PMID 38278498)
- Creb1, Grin1, Mapk1, Mapk3, Prkcg (PMID 32255272)
- Arc, Bdnf, Dlg4, Syp (PMID 39967322)
- Cyp17a1, Hsd3b1, Star (PMID 21737371)
- Gria1, Grin2a, Grin2b (PMID 17606297)
- Arg1, Mir34a (PMID 35378083)
- Cdkn2a, Rb1 (PMID 19408242)
- Cpa2, Dpep2 (PMID 30085273)
- Sgms1, Smpd2 (PMID 25490995)
- Bcl2 (PMID 31568845)
- Cdh13 (PMID 12559965)
- Cyp19a1 (PMID 20920559)
- Hmgcr (PMID 19931295)
- Prph (PMID 16456883)

Benzo(a)pyrene results in increased expression of mRNA:
- Aasdhppt, Abcg1, Actr10, Afdn, Agrp, Ankrd46, Anp32a, Anxa5, Arg1, Arhgef9, Arl1, Arpc4, Arpc5, Aste1, Atp5mc3, Avp, Bahd1, Bdnf, Becn1, Bmp4, C10h5orf15, C2cd5, Cacybp, Calcb, Calcr, Camk2a, Cartpt, Ccdc50, Ccn3, Cdo1, Celf4, Chmp5, Chn1, Chrdl1, Clmp, Clstn2, Cnksr2, Copb2, Copg2, Cst6, Cxcl10, Ddit4l, Ddx42, Dennd2b, Dmxl2, Dnah9, Dnajb13, Dynlrb1, Ecpas, Eed, Eepd1, Efhd1, Eif2s2, Eif3a, Eif3h, Eif4a2, Elavl2, Elmo2, Eloc, Elp2, Emc2, Enc1, Epha7, Erg, Esm1, Fahd1, Far2, Fbn1, Fbxw2, Fkbp1a, Fndc3a, Fndc3c1, Gabbr1, Gabra5, Gal, Gas5, Ghrh, Glo1, Gna14, Gnrh1, Grem1, Gria1, Gria3, Grin2a, Hcrt, Hdc, Heca, Hist1h2bq, Hmgn3, Hnrnpab, Hook1, Hrh3, Hsd11b1, Htr1a, Htr5b, Kcnd3, Kcnj6, Kcnn2, Kctd4, Klhl2, Klk8, Lgalsl, Lrrc23, Lsm8, Magee1, Mapk10, Marchf7, Mas1, Matn2, Medag, Mfhas1, Mid1ip1, Mrpl20, Myh2, Naa30, Ndfip1, Neurod1, Neurod6, Nol7, Nptn, Npvf, Nr3c2, Nr4a3, Nrip3, Nrxn1, Ntf3, Nts, Odc1, Opcml, Oxt, P2rx4, Pcmt1, Pcsk5, Pdhb, Pdia6, Pgm2l1, Piezo2, Pik3r4, Pitx2, Pkp2, Plek2, Pmch, Pomc, Pon2, Prkar2a, Prnp, Prss35, Psma6, Psma7, Psmb2 (PMID 21839799)
- Psmc6, Pter, Ptgs2, Ptpn3, Ptprk, Pum2, R3hdm1, Rab18, Rab40b, Rapgef5, Rasgrf2, Ric8a, Rilpl2, Rnf139, Rpl10l, Rsph10b, Rsrc2, Rtn4, S100g, Sarnp, Sat1, Satb2, Scg3, Scn3b, Scn7a, Scn9a, Sdhaf3, Sec22b, Senp7, Serpina3n, Sidt1, Sirt5, Skic8, Slc25a46, Slc26a4, Slc9a6, Smarce1, Smpd2, Smpdl3b, Smyd2, Snap25, Sorl1, Spef2, St6galnac5, Sting1, Stmn2, Stx12, Stxbp6, Syde1, Syne1, Syt1, Tanc1, Tcf4, Tenm3, Thpol1, Thrap3, Timm29, Tmem147, Tmem200a, Tmem74, Tnpo2, Trhde, Trpc4, Trpc6, Tshb, Tspan17, Tuba8, Tubb2b, Twist1, Ube2b, Ube2d3, Ube2e2, Ube2e3, Ube2v2, Ubqln1, Uchl5, Uso1, Usp14, Usp4, Vezf1, Vps13c, Vps29, Vps35, Vps41, Wasf1, Wdr83, Wipf3, Yipf5, Ywhae, Ywhag, Zap70, Zdhhc23 (PMID 21839799)
- Adipoq, Adrb3, Agt, Nos1, Nos3, Spr, Tacr1, Tac3 (PMID 22374506)
- Cyp2e1, Cyp4f4, Cyp4f5, Ephx2, Hmox1, Nppa, Nppb (PMID 19889059)
- Acaca, Arnt, Fasn, Slc13a5, Srebf1 (PMID 26303333)
- CXCL8, Gja1, Il1b, Ptgfr, Tnf (PMID 26358852)
- Hes1, Jag1, Nos2, Notch1, Rbpj (PMID 35378083)
- Hras, Jun, Myc, Tp53 (PMID 19408242)
- Mmp1, Mmp2, Mmp3, Mmp9 (PMID 19022365)
- Dhcr24, Dhcr7, Hmgcs1 (PMID 39423996)
- Hif1a, Il17a, Il18 (PMID 34999049)
- Ifng, Il2, Il2ra (PMID 9465272)
- Nr1i3, UGT1A6, Ugt1a8 (PMID 25489928)
- Abcb1b, Ephx1 (PMID 24025706)
- Ahrr, Hsp90aa1 (PMID 26466350)
- Akr1c14, Nfe2l2 (PMID 19497421)
- Dnmt1, Dnmt3a (PMID 39967322)
- Gjb2, MYOD (PMID 34283317)
- Gsta1, Nqo1 (PMID 11008122)
- Ppara, Pparg (PMID 20920559)
- Ahr (PMID 22785257)
- Bax (PMID 31568845)
- Casp3 (PMID 34027802)
- Cdkn1a (PMID 26086121)
- Cyp11a1 (PMID 21737371)
- Cyp1a1 (PMID 10190573)
- Cyp1a2 (PMID 16510159)
- Cyp1b1 (PMID 15315710)
- Fcar (PMID 21911031)
- Hk2 (PMID 22100782)
- Hspa5 (PMID 17915553)
- Nlrp3 (PMID 36592837)
- Pipox (PMID 30085273)
- Selenok (PMID 38278498)
- Sirt3 (PMID 35940284)

Benzo(a)pyrene results in increased expression of protein:
- Cdh1, Ceacam3, CGB3, Dapk3, Elane, Hsf1, Itk, Krt18, Krt20, Map2, Mfge8, Mlana, Mmp9, Polg, Rpa1, Sdc1, Srf, Tnfrsf8, Wnt1 (PMID 21467743)
- Akr1b1, Eno1, Hsp90ab1, Pgam1, Sod1, Txn1 (PMID 16456883)
- Cdkn2a, Hras, Jun, Myc, Rb1, Tp53 (PMID 19408242)
- Atf6, Bcl2, Ddit3, Hmox1, Nfe2l2 (PMID 36736873)
- Casp1, Il1b, Il6, Nlrp3, Pycard (PMID 34999049)
- Gpt, Hes1, Jag1, Notch1, Rbpj (PMID 35378083)
- Becn1, Pink1, Prkn (PMID 32619457)
- Dnm1l, Mfn2, Sirt3 (PMID 35940284)
- Cyc1, mt-Cytb (PMID 15207643)
- Cyp2e1, Ephx2 (PMID 19889059)
- Dnmt1, Dnmt3a (PMID 39967322)
- Hdac5, Ptgs2 (PMID 26358852)
- Pdcd6ip, Tsg101 (PMID 31368503)
- Ahr (PMID 22785257)
- Arc (PMID 26420751)
- Bax (PMID 23510837)
- Casp3 (PMID 34027802)
- Ccna2 (PMID 17141280)
- Cdk5 (PMID 34529316)
- Cdkn1a (PMID 15459018)
- Ceacam20 (PMID 35437857)
- Cyp11a1 (PMID 21737371)
- Cyp1a1 (PMID 10190573)
- Cyp1a2 (PMID 8902619)
- Cyp1b1 (PMID 16198082)
- Fshb (PMID 38278498)
- Gsk3b (PMID 34283317)
- Htr2a (PMID 30247698)
- Nos2 (PMID 26086121)
- Pparg (PMID 20920559)
- Rela (PMID 27206700)
- Snap25 (PMID 28412278)

Benzo(a)pyrene results in decreased expression of protein:
- Bdnf, Csf1r, Dffa, Dmd, Eno2, Fas, Grb2, Hgf, Hif1a, Il2ra, Meltf, Mdm2, Mvp, Rarb, Syt1, Xpa (PMID 21467743)
- Arc, Dlg4, Syp (PMID 39967322)
- Arg1, Ccl22, Tgfb1 (PMID 35378083)
- Cyp17a1, Hsd3b1, Star (PMID 21737371)
- Krt14, Krt8, Prph (PMID 16456883)
- Cd63, Cd81 (PMID 31368503)
- Cdkn2a, Rb1 (PMID 20064080)
- Chat, Th (PMID 28049045)
- Dnm1l, Mff (PMID 39147092)
- Gria1, Grin2b (PMID 17606297)
- Hdac1, Hdac3 (PMID 26358852)
- Nfkbia, Pparg (PMID 34999049)
- Bcl2 (PMID 23510837)
- Cat (PMID 34027802)
- Cdkn1b (PMID 17141280)
- Cyp19a1 (PMID 20920559)
- Esr1 (PMID 17583486)
- Gja1 (PMID 31568845)
- Gria2 (PMID 28412278)
- Grin1 (PMID 32255272)
- Hmgcr (PMID 19931295)
- Keap1 (PMID 36736873)
- Myc (PMID 22100782)

Benzo(a)pyrene results in increased activity of protein:
- Casp2, Casp3, Casp6, Casp8, Casp9 (PMID 22051199)
- Ahr (PMID 11339718)
- Akr1c14 (PMID 19497421)
- Ar (PMID 10771140)
- Casp7 (PMID 31368503)
- Cat (PMID 16858674)
- Cdk5 (PMID 34529316)
- Chat (PMID 30247698)
- Cyp1a1 (PMID 10190573)
- Cyp1a2 (PMID 21505853)
- Cyp1b1 (PMID 15315710)
- Ephx2 (PMID 19889059)
- Mpo (PMID 34999049)
- Nqo1 (PMID 16906435)
- Tp53 (PMID 19931295)
- Xdh (PMID 27206700)

Benzo(a)pyrene affects the expression of mRNA:
- Cyp2a2, Cyp2b12, Cyp7a1 (PMID 22374506)
- Nrf1, Ppargc1a, Tfam (PMID 32619457)
- Cyp17a1, Hsd17b12 (PMID 22960446)
- Cyp1a1, Cyp1b1 (PMID 27099206)
- Cd47 (PMID 21839799)
- Enpp2 (PMID 25490995)
- Foxa1 (PMID 34283317)

Benzo(a)pyrene results in increased phosphorylation of protein:
- Mapk1, Mapk3 (PMID 16456883)
- Rb1 (PMID 17141280)
- Tp53 (PMID 17961608)

Benzo(a)pyrene affects the expression of protein:
- Nrf1, Sqstm1, Tfam (PMID 32619457)
- Nos3 (PMID 22374506)

Benzo(a)pyrene results in decreased activity of protein:
- Cat, Ephx2 (PMID 22051199)
- Ache (PMID 23433211)

Benzo(a)pyrene binds to protein:
- Ahr (PMID 22643862)
- Gnmt (PMID 9261130)
- Msmb (PMID 3940634)

Benzo(a)pyrene results in increased expression of protein modified form:
- Chek1, Tp53 (PMID 21604763)
- H2ax (PMID 34283317)

Benzo(a)pyrene results in decreased phosphorylation of protein:
- Creb1, Mapk1, Mapk3 (PMID 32255272)

Benzo(a)pyrene results in increased activity of mRNA:
- Cyp1a1, Cyp1a2 (PMID 21505853)

Benzo(a)pyrene metabolite results in increased expression of mRNA:
- Gsta1, Nqo1 (PMID 11008122)

Benzo(a)pyrene affects the localization of protein:
- Hk2 (PMID 22100782)
- Rela (PMID 22051199)

Benzo(a)pyrene results in decreased expression of protein modified form:
- Mapk1, Mapk3 (PMID 25233930)

Benzo(a)pyrene results in increased mutagenesis of gene:
- Piga (PMID 20202993)
- Tp53 (PMID 9314051)

Benzo(a)pyrene results in increased cleavage of protein:
- Casp3 (PMID 31568845)

Benzo(a)pyrene results in decreased lipidation of protein:
- Cd59b (PMID 27931811)

Benzo(a)pyrene results in increased secretion of protein:
- Il1b (PMID 20655936)

Benzo(a)pyrene results in increased lipidation of protein:
- Map1lc3b (PMID 32619457)

Benzo(a)pyrene results in increased mutagenesis of:
- Piga (PMID 22923490)

Interactions in context:
- Benzo(a)pyrene promotes the reaction [TNF protein results in increased expression of ABCB1B mRNA] (PMID 24025706)
- TNF protein promotes the reaction [Benzo(a)pyrene results in increased expression of ABCB1B mRNA] (PMID 24025706)
- [Benzo(a)pyrene co-treated with dibenzo(a,l)pyrene] affects the expression of ABCD3 mRNA (PMID 18711122)
- [Benzo(a)pyrene co-treated with 1,2,5,6-dibenzanthracene] affects the expression of ACOX2 mRNA (PMID 18711122)
- 1,2,5,6-dibenzanthracene affects the reaction [Benzo(a)pyrene binds to AHR protein] (PMID 29471110)
- AHR affects the reaction [Benzo(a)pyrene results in decreased expression of CDKN1B protein] (PMID 17141280)
- AHR affects the reaction [Benzo(a)pyrene results in increased activity of [CCNA2 protein binds to CDK2 protein]] (PMID 17141280)
- AHR affects the reaction [Benzo(a)pyrene results in increased expression of CCNA2 protein] (PMID 17141280)
- AHR affects the reaction [Benzo(a)pyrene results in increased expression of CYP1A1 mRNA] (PMID 17141280)
- AHR affects the reaction [Benzo(a)pyrene results in increased phosphorylation of RB1 protein] (PMID 17141280)
- AHR mutant form inhibits the reaction [Benzo(a)pyrene results in decreased expression of HMGCR mRNA] (PMID 19931295)
- AHR protein affects the reaction [Benzo(a)pyrene results in increased expression of AKR1C14 mRNA] (PMID 19497421)
- AHR protein affects the reaction [Benzo(a)pyrene results in increased expression of CYP1A1 mRNA] (PMID 19497421)
- AHR protein affects the reaction [Benzo(a)pyrene results in increased expression of CYP1B1 mRNA] (PMID 19497421)
- AHR protein affects the reaction [Benzo(a)pyrene results in increased expression of NFE2L2 mRNA] (PMID 19497421)
- AHR protein promotes the reaction [Benzo(a)pyrene results in decreased expression of CDH13 mRNA] (PMID 12559965)
- AHR results in increased susceptibility to Benzo(a)pyrene (PMID 17141280)
- Benzo(a)pyrene binds to and results in increased activity of AHR protein (PMID 11525907, 12559965, 12850102)
- Benzo(a)pyrene inhibits the reaction [Tetrachlorodibenzodioxin binds to AHR protein] (PMID 3005314, 3024361, 9395520)
- Benzo(a)pyrene promotes the reaction [AHR protein binds to SLC13A5 promoter] (PMID 26303333)
- Benzo(a)pyrene promotes the reaction [[AHR protein co-treated with ARNT protein] results in increased expression of SLC13A5 mRNA] (PMID 26303333)
- benzo(c)chrysene promotes the reaction [Benzo(a)pyrene binds to AHR protein] (PMID 29471110)
- benzo(g)chrysene affects the reaction [Benzo(a)pyrene binds to AHR protein] (PMID 29471110)
- benzotriphenylene inhibits the reaction [Benzo(a)pyrene binds to AHR protein] (PMID 29471110)
- dibenzo(aj)anthracene inhibits the reaction [Benzo(a)pyrene binds to AHR protein] (PMID 29471110)
- INS1 protein inhibits the reaction [Benzo(a)pyrene results in increased expression of AHR mRNA] (PMID 26466350)
- pentacene affects the reaction [Benzo(a)pyrene binds to AHR protein] (PMID 29471110)
- Phenobarbital promotes the reaction [Benzo(a)pyrene results in increased expression of AHR mRNA] (PMID 25489928)
- picene inhibits the reaction [Benzo(a)pyrene binds to AHR protein] (PMID 29471110)
- sulforaphane analog inhibits the reaction [Benzo(a)pyrene binds to AHR protein] (PMID 22643862)
- [sulforaphane analog inhibits the reaction [Benzo(a)pyrene binds to AHR protein]] promotes the reaction [sulforaphane analog binds to AHR protein] (PMID 22643862)
- Sulpiride inhibits the reaction [Benzo(a)pyrene results in increased expression of AHR mRNA] (PMID 26466350)
- Wortmannin inhibits the reaction [INS1 protein inhibits the reaction [Benzo(a)pyrene results in increased expression of AHR mRNA]] (PMID 26466350)
- Sulpiride promotes the reaction [Benzo(a)pyrene results in increased expression of AHRR mRNA] (PMID 26466350)
- [Benzo(a)pyrene co-treated with 1,2,5,6-dibenzanthracene] affects the expression of AKR1B1 mRNA (PMID 18711122)
- Benzo(a)pyrene promotes the reaction [sodium arsenite results in increased expression of AKR1B1 protein] (PMID 16456883)
- sodium arsenite promotes the reaction [Benzo(a)pyrene results in increased expression of AKR1B1 protein] (PMID 16456883)
- TNF protein inhibits the reaction [Benzo(a)pyrene results in increased expression of AKR1C14 mRNA] (PMID 24025706)
- [Benzo(a)pyrene co-treated with benzo(b)fluoranthene] affects the expression of ARFGAP1 mRNA (PMID 18711122)
- [Benzo(a)pyrene co-treated with dibenzo(a,l)pyrene] affects the expression of ARFGAP1 mRNA (PMID 18711122)
- [Benzo(a)pyrene co-treated with fluoranthene] affects the expression of ARFGAP1 mRNA (PMID 18711122)
- Benzo(a)pyrene promotes the reaction [Dibutyl Phthalate results in decreased expression of ARG1 mRNA] (PMID 35378083)
- Benzo(a)pyrene promotes the reaction [Dibutyl Phthalate results in decreased expression of ARG1 protein] (PMID 35378083)
- Dibutyl Phthalate promotes the reaction [Benzo(a)pyrene results in decreased expression of ARG1 mRNA] (PMID 35378083)
- Dibutyl Phthalate promotes the reaction [Benzo(a)pyrene results in decreased expression of ARG1 protein] (PMID 35378083)
- Benzo(a)pyrene inhibits the reaction [ARNT protein binds to GNMT protein] (PMID 21445860)
- INS1 protein inhibits the reaction [Benzo(a)pyrene results in increased expression of ARNT mRNA] (PMID 26466350)
- Sulpiride inhibits the reaction [Benzo(a)pyrene results in increased expression of ARNT mRNA] (PMID 26466350)
- Wortmannin inhibits the reaction [INS1 protein inhibits the reaction [Benzo(a)pyrene results in increased expression of ARNT mRNA]] (PMID 26466350)
- [Benzo(a)pyrene co-treated with TNF protein] results in increased phosphorylation of ATF2 protein (PMID 21745554)
- Catechin analog inhibits the reaction [Benzo(a)pyrene results in increased expression of BAX mRNA] (PMID 34027802)
- Lycopene inhibits the reaction [Benzo(a)pyrene results in increased expression of BAX mRNA] (PMID 31568845)
- Lycopene inhibits the reaction [Benzo(a)pyrene results in increased expression of BAX protein] (PMID 31568845)
- Catechin analog inhibits the reaction [Benzo(a)pyrene results in decreased expression of BCL2 mRNA] (PMID 34027802)
- Lycopene inhibits the reaction [Benzo(a)pyrene results in decreased expression of BCL2 mRNA] (PMID 31568845)
- Lycopene inhibits the reaction [Benzo(a)pyrene results in decreased expression of BCL2 protein] (PMID 31568845)
- [Resveratrol co-treated with Benzo(a)pyrene] results in increased expression of BECN1 protein (PMID 32619457)
- [Benzo(a)pyrene co-treated with Dibutyl Phthalate] results in increased cleavage of CASP1 protein (PMID 36592837)
- [Benzo(a)pyrene co-treated with Dibutyl Phthalate] results in increased expression of CASP1 mRNA (PMID 36592837)
- IFNL3 protein inhibits the reaction [Benzo(a)pyrene results in increased expression of CASP1 protein] (PMID 34999049)
- [IL27 protein co-treated with IFNL3 protein] inhibits the reaction [Benzo(a)pyrene results in increased expression of CASP1 protein] (PMID 34999049)
- Glycyrrhizic Acid inhibits the reaction [Benzo(a)pyrene results in increased activity of CASP2 protein] (PMID 22051199)
- Benzo(a)pyrene results in increased expression of and results in increased activity of CASP3 protein (PMID 23510837)
- Catechin analog inhibits the reaction [Benzo(a)pyrene results in increased expression of CASP3 mRNA] (PMID 34027802)
- Catechin analog inhibits the reaction [Benzo(a)pyrene results in increased expression of CASP3 protein] (PMID 34027802)
- Glycyrrhizic Acid inhibits the reaction [Benzo(a)pyrene results in increased activity of CASP3 protein] (PMID 22051199)
- Lycopene inhibits the reaction [Benzo(a)pyrene results in increased cleavage of CASP3 protein] (PMID 31568845)
- Benzo(a)pyrene results in increased expression of and results in increased activity of CASP6 protein (PMID 23510837)
- Glycyrrhizic Acid inhibits the reaction [Benzo(a)pyrene results in increased activity of CASP6 protein] (PMID 22051199)
- Glycyrrhizic Acid inhibits the reaction [Benzo(a)pyrene results in increased activity of CASP8 protein] (PMID 22051199)
- Glycyrrhizic Acid inhibits the reaction [Benzo(a)pyrene results in increased activity of CASP9 protein] (PMID 22051199)
- Catechin analog inhibits the reaction [Benzo(a)pyrene results in decreased expression of CAT protein] (PMID 34027802)
- Lycopene inhibits the reaction [Benzo(a)pyrene results in decreased activity of CAT protein] (PMID 31568845)
- naringenin inhibits the reaction [Benzo(a)pyrene results in decreased activity of CAT protein] (PMID 27206700)
- Benzo(a)pyrene promotes the reaction [Dibutyl Phthalate results in decreased expression of CCL22 protein] (PMID 35378083)
- Dibutyl Phthalate promotes the reaction [Benzo(a)pyrene results in decreased expression of CCL22 protein] (PMID 35378083)
- Benzo(a)pyrene results in increased activity of [CCNA2 protein binds to CDK2 protein] (PMID 17141280)
- [Benzo(a)pyrene co-treated with 1,2,5,6-dibenzanthracene] affects the expression of CCR2 mRNA (PMID 18711122)
- [Benzo(a)pyrene co-treated with benzo(b)fluoranthene] affects the expression of CCR2 mRNA (PMID 18711122)
- [Benzo(a)pyrene co-treated with dibenzo(a,l)pyrene] affects the expression of CCR2 mRNA (PMID 18711122)
- Benzo(a)pyrene promotes the reaction [CD40LG protein results in increased expression of CYP1A1 mRNA] (PMID 15681594)
- [Benzo(a)pyrene results in increased mutagenesis of and results in decreased activity of PIGA protein] which affects the localization of CD59 protein (PMID 19965957)
- [Benzo(a)pyrene results in increased mutagenesis of PIGA gene] which results in decreased expression of CD59 protein (PMID 20202993)
- alpha-naphthoflavone inhibits the reaction [Benzo(a)pyrene results in decreased expression of CDH13 mRNA] (PMID 12559965)
- [Benzo(a)pyrene co-treated with dibenzo(a,l)pyrene] affects the expression of CDH17 mRNA (PMID 18711122)
- Benzo(a)pyrene results in increased expression of and results in increased cleavage of CDK5R1 protein (PMID 34529316)
- Benzo(a)pyrene promotes the reaction [TNF protein promotes the reaction [CDK9 protein binds to CYP1B1 promoter]] (PMID 25233930)
- pifithrin inhibits the reaction [Benzo(a)pyrene results in increased expression of CDKN1A mRNA] (PMID 26086121)
- pifithrin inhibits the reaction [Benzo(a)pyrene results in increased expression of CDKN1A protein] (PMID 26086121)
- Tetrachlorodibenzodioxin inhibits the reaction [Benzo(a)pyrene results in increased expression of CDKN1A protein] (PMID 15459018)
- [Sulfur Dioxide co-treated with Benzo(a)pyrene] results in increased expression of CDKN2A mRNA (PMID 19408242)
- [Sulfur Dioxide co-treated with Benzo(a)pyrene] results in increased expression of CDKN2A protein (PMID 19408242)
- Sulfur Dioxide promotes the reaction [Benzo(a)pyrene results in decreased expression of CDKN2A mRNA] (PMID 20064080)
- Sulfur Dioxide promotes the reaction [Benzo(a)pyrene results in decreased expression of CDKN2A protein] (PMID 20064080)
- acetyl-11-ketoboswellic acid inhibits the reaction [Benzo(a)pyrene results in increased expression of CEACAM20 protein] (PMID 35437857)
- [Nicotine co-treated with Benzo(a)pyrene] results in decreased expression of [CHRNA4 protein binds to CHRNB2 protein] (PMID 30247698)
- [Benzo(a)pyrene co-treated with 1,2,5,6-dibenzanthracene] affects the expression of CLDN7 mRNA (PMID 18711122)
- [Benzo(a)pyrene co-treated with fluoranthene] affects the expression of CLDN7 mRNA (PMID 18711122)
- Benzo(a)pyrene results in decreased expression of and affects the localization of CTNNB1 protein (PMID 34283317)
- CYB5A protein promotes the reaction [[CYP1A1 protein co-treated with POR protein] results in increased oxidation of Benzo(a)pyrene] (PMID 24530354)
- CYB5A protein promotes the reaction [[[CYP1A1 protein co-treated with POR protein] results in increased oxidation of Benzo(a)pyrene] which results in increased abundance of benzo(a)pyrene-DNA adduct] (PMID 24530354)
- [CYP1A1 protein co-treated with CYB5A protein] results in increased oxidation of Benzo(a)pyrene (PMID 24530354)
- EPHX1 protein affects the reaction [CYB5A protein promotes the reaction [[[CYP1A1 protein co-treated with POR protein] results in increased oxidation of Benzo(a)pyrene] which results in increased abundance of benzo(a)pyrene-DNA adduct]] (PMID 24530354)
- [Benzo(a)pyrene co-treated with Diethylhexyl Phthalate] results in decreased expression of CYP19A1 mRNA (PMID 20920559)
- [Benzo(a)pyrene co-treated with Diethylhexyl Phthalate] results in decreased expression of CYP19A1 protein (PMID 20920559)
- 1-(1-methanesulfonylpiperidin-4-yl)-3-(4-trifluoromethoxyphenyl)urea inhibits the reaction [Benzo(a)pyrene results in increased expression of CYP1A1 mRNA] (PMID 21383588)
- 1-(1-methanesulfonylpiperidin-4-yl)-3-(4-trifluoromethoxyphenyl)urea inhibits the reaction [Benzo(a)pyrene results in increased expression of CYP1A1 protein] (PMID 21383588)
- 1,2,5,6-dibenzanthracene affects the reaction [Benzo(a)pyrene affects the expression of CYP1A1 mRNA] (PMID 27099206)
- 1,2,5,6-dibenzanthracene promotes the reaction [Benzo(a)pyrene results in increased expression of CYP1A1 mRNA] (PMID 18711122)
- 1-methylphenanthrene affects the reaction [Benzo(a)pyrene affects the expression of CYP1A1 mRNA] (PMID 27099206)
- 2-methyl-2H-pyrazole-3-carboxylic acid (2-methyl-4-o-tolylazophenyl)amide inhibits the reaction [Benzo(a)pyrene results in increased expression of CYP1A1 mRNA] (PMID 25489928)
- 7H-dibenzo(c,g)carbazole inhibits the reaction [Benzo(a)pyrene results in increased expression of CYP1A1 mRNA] (PMID 23639521)
- 7-ketocholesterol inhibits the reaction [[Benzo(a)pyrene co-treated with 9,10-Dimethyl-1,2-benzanthracene] results in increased expression of CYP1A1 mRNA] (PMID 11042205)
- 7-ketocholesterol inhibits the reaction [[Benzo(a)pyrene co-treated with 9,10-Dimethyl-1,2-benzanthracene] results in increased expression of CYP1A1 protein] (PMID 11042205)
- acetyl-11-ketoboswellic acid inhibits the reaction [Benzo(a)pyrene results in increased activity of CYP1A1 protein] (PMID 35437857)
- anthracene inhibits the reaction [Benzo(a)pyrene results in increased expression of CYP1A1 mRNA] (PMID 15315710)
- [Benzo(a)pyrene co-treated with 9,10-Dimethyl-1,2-benzanthracene] results in increased expression of CYP1A1 mRNA (PMID 11042205)
- [Benzo(a)pyrene co-treated with 9,10-Dimethyl-1,2-benzanthracene] results in increased expression of CYP1A1 protein (PMID 10496962, 11042205)
- [Benzo(a)pyrene co-treated with GNMT protein] results in increased expression of CYP1A1 mRNA (PMID 9261130)
- [Benzo(a)pyrene co-treated with GNMT protein] results in increased expression of CYP1A1 protein (PMID 9261130)
- [Benzo(a)pyrene co-treated with Oxygen] affects the expression of CYP1A1 protein (PMID 24657529)
- [Benzo(a)pyrene co-treated with perfluorooctane sulfonic acid] results in increased expression of CYP1A1 mRNA (PMID 39423996)
- Benzo(a)pyrene promotes the reaction [1,2,5,6-dibenzanthracene results in increased expression of CYP1A1 mRNA] (PMID 18711122)
- Benzo(a)pyrene promotes the reaction [benzo(b)fluoranthene results in increased expression of CYP1A1 mRNA] (PMID 18711122)
- Benzo(a)pyrene promotes the reaction [fluoranthene results in increased expression of CYP1A1 mRNA] (PMID 18711122)
- Benzo(a)pyrene results in increased expression of and results in increased activity of CYP1A1 protein (PMID 15211619, 22785257)
- benzo(b)fluoranthene affects the reaction [Benzo(a)pyrene affects the expression of CYP1A1 mRNA] (PMID 27099206)
- benzo(b)fluoranthene promotes the reaction [Benzo(a)pyrene results in increased expression of CYP1A1 mRNA] (PMID 18711122)
- [chrysene co-treated with benz(a)anthracene co-treated with benzo(b)fluoranthene] promotes the reaction [Benzo(a)pyrene results in increased expression of CYP1A1 mRNA] (PMID 37189300)
- [chrysene co-treated with benz(a)anthracene] promotes the reaction [Benzo(a)pyrene results in increased expression of CYP1A1 mRNA] (PMID 37189300)
- [chrysene co-treated with Benzo(a)pyrene co-treated with benz(a)anthracene co-treated with benzo(b)fluoranthene] results in increased expression of CYP1A1 mRNA (PMID 37189300)
- [chrysene co-treated with Benzo(a)pyrene co-treated with benz(a)anthracene] results in increased expression of CYP1A1 mRNA (PMID 37189300)
- [chrysene co-treated with Benzo(a)pyrene] results in increased expression of CYP1A1 mRNA (PMID 37189300)
- chrysene inhibits the reaction [Benzo(a)pyrene results in increased expression of CYP1A1 mRNA] (PMID 15315710)
- [CYP1A1 protein co-treated with POR protein co-treated with EPHX1 protein] results in increased oxidation of Benzo(a)pyrene (PMID 24530354)
- [[CYP1A1 protein co-treated with POR protein co-treated with EPHX1 protein] results in increased oxidation of Benzo(a)pyrene] which results in increased abundance of benzo(a)pyrene 7,8-dihydrodiol (PMID 24530354)
- [CYP1A1 protein co-treated with POR protein] results in increased oxidation of Benzo(a)pyrene (PMID 24530354)
- [[CYP1A1 protein co-treated with POR protein] results in increased oxidation of Benzo(a)pyrene] which results in increased abundance of benzo(a)pyrene-DNA adduct (PMID 24530354)
- CYP1A1 protein results in increased activity of Benzo(a)pyrene (PMID 15822858)
- dibenzo(a,l)pyrene affects the reaction [Benzo(a)pyrene affects the expression of CYP1A1 mRNA] (PMID 27099206)
- dibenzo(a,l)pyrene promotes the reaction [Benzo(a)pyrene results in increased expression of CYP1A1 mRNA] (PMID 18711122)
- Drugs, Chinese Herbal inhibits the reaction [Benzo(a)pyrene results in increased activity of CYP1A1 protein] (PMID 16901605)
- erucin inhibits the reaction [Benzo(a)pyrene results in increased expression of CYP1A1 mRNA] (PMID 22643862)
- Ethinyl Estradiol inhibits the reaction [Benzo(a)pyrene results in increased activity of CYP1A1 protein] (PMID 29649501)
- Ethinyl Estradiol inhibits the reaction [Benzo(a)pyrene results in increased expression of CYP1A1 mRNA] (PMID 29649501)
- ferric oxide promotes the reaction [Benzo(a)pyrene results in increased expression of and results in increased activity of CYP1A1 protein] (PMID 15211619)
- ferric oxide promotes the reaction [Benzo(a)pyrene results in increased expression of CYP1A1 mRNA] (PMID 15211619)
- fluoranthene affects the reaction [Benzo(a)pyrene affects the expression of CYP1A1 mRNA] (PMID 27099206)
- fluoranthene promotes the reaction [Benzo(a)pyrene results in increased expression of CYP1A1 mRNA] (PMID 18711122)
- INS1 protein inhibits the reaction [Benzo(a)pyrene results in increased expression of CYP1A1 mRNA] (PMID 26466350)
- lead nitrate inhibits the reaction [Benzo(a)pyrene results in increased expression of CYP1A1 protein] (PMID 8902619)
- Oxygen inhibits the reaction [Benzo(a)pyrene results in increased expression of CYP1A1 mRNA] (PMID 24657529)
- Phenobarbital promotes the reaction [Benzo(a)pyrene results in increased expression of CYP1A1 mRNA] (PMID 25489928)
